# NKG2D ligand 1 (gene ULBP1, UniProt Q9BZM6, HMDBP07830, locus 6q25); also called ALCAN-beta, N2DL-1, NKG2DL1, Retinoic acid early transcript 1I, UL16-binding protein 1

Organism: Homo sapiens
Location: Cell membrane; Lipid-anchor; GPI-anchor; Endoplasmic reticulum
General function: Involved in immune response
Specific function: Ligand for the NKG2D receptor, together with at least ULBP2 and ULBP3. ULBPs activate multiple signaling pathways in primary NK cells, resulting in the production of cytokines and chemokines. Binding of ULBPs ligands to NKG2D induces calcium mobilization and activation of the JAK2, STAT5, ERK and PI3K kinase/Akt signal transduction pathway. In CMV infected cells, interacts with soluble CMV glycoprotein UL16. The interaction with UL16 blocked the interaction with the NKG2D receptor, providing a mechanism by which CMV infected cells might escape the immune system. UL16 also causes ULBP1 to be retained in the ER and cis- Golgi apparatus so that it does not reach the cell surface
Domains: MHC_I (PF00129)

## Associated metabolites
Calcium

## Gene Ontology
Component: mhc class i protein complex; mhc protein complex; membrane; cell part; protein complex; macromolecular complex
Process: immune system process; immune response; antigen processing and presentation

## References
PMID 15489334, PMID 11777960, PMID 11239445, PMID 11827464, PMID 11491531, PMID 12782710, PMID 12753652